Isopentenyl diphosphate biosynthesis via DXP pathway in Granulibacter bethesdensis (strain ATCC BAA-1260 / CGDNIH1)

Class: Isoprenoid biosynthesis

Sub-pathway: isopentenyl diphosphate from 1-deoxy-D-xylulose 5-phosphate
Step 2 of 6: Bifunctional enzyme IspD/IspF, gene ispDF (GbCGDNIH1_1019), UniProt Q0BTD5, EC 2.7.7.60, 4.6.1.12
  2-C-methyl-D-erythritol 4-phosphate + CTP + H(+) = 4-CDP-2-C-methyl-D-erythritol + diphosphate [RHEA:13429]
  4-CDP-2-C-methyl-D-erythritol 2-phosphate = 2-C-methyl-D-erythritol 2,4-cyclic diphosphate + CMP [RHEA:23864]
  Cofactors: a divalent metal cation
  Evidence for the pathway: by sequence model
Step 3 of 6: 4-diphosphocytidyl-2-C-methyl-D-erythritol kinase, gene ispE (GbCGDNIH1_1848), UniProt Q0BR06, EC 2.7.1.148
  4-CDP-2-C-methyl-D-erythritol + ATP = 4-CDP-2-C-methyl-D-erythritol 2-phosphate + ADP + H(+) [RHEA:18437]
  Evidence for the pathway: by sequence model
Step 4 of 6: Bifunctional enzyme IspD/IspF, gene ispDF (GbCGDNIH1_1019), UniProt Q0BTD5, EC 2.7.7.60, 4.6.1.12
  2-C-methyl-D-erythritol 4-phosphate + CTP + H(+) = 4-CDP-2-C-methyl-D-erythritol + diphosphate [RHEA:13429]
  4-CDP-2-C-methyl-D-erythritol 2-phosphate = 2-C-methyl-D-erythritol 2,4-cyclic diphosphate + CMP [RHEA:23864]
  Cofactors: a divalent metal cation
  Function: Bifunctional enzyme that catalyzes the formation of 4-diphosphocytidyl-2-C-methyl-D-erythritol from CTP and 2-C-methyl-D-erythritol 4-phosphate (MEP) (IspD), and catalyzes the conversion of 4-diphosphocytidyl-2-C-methyl-D-erythritol 2-phosphate (CDP-ME2P) to 2-C-methyl-D-erythritol 2,4-cyclodiphosphate (ME-CPP) with a corresponding release of cytidine 5-monophosphate (CMP) (IspF).
  Evidence for the pathway: by sequence model
Step 5 of 6: 4-hydroxy-3-methylbut-2-en-1-yl diphosphate synthase (flavodoxin), gene ispG (GbCGDNIH1_0604), UniProt Q0BUK0, EC 1.17.7.3
  (2E)-4-hydroxy-3-methylbut-2-enyl diphosphate + oxidized [flavodoxin] + H2O + 2 H(+) = 2-C-methyl-D-erythritol 2,4-cyclic diphosphate + reduced [flavodoxin] [RHEA:43604]
  Cofactors: [4Fe-4S] cluster
  Function: Converts 2C-methyl-D-erythritol 2,4-cyclodiphosphate (ME-2,4cPP) into 1-hydroxy-2-methyl-2-(E)-butenyl 4-diphosphate.
  Evidence for the pathway: by sequence model
